Reaction: NADH + H(+) + 3-acetyl-3-devinylchlorophyllide a = 3-devinyl-3-(1-hydroxyethyl)chlorophyllide a + NAD(+)
Mass and charge balanced.
Compounds:
- NADH (MNXM10; chebi:57945), C21H27N7O14P2, charge -2, SMILES NC(=O)C1=CN([C@@H]2O[C@H](COP(=O)([O-])OP(=O)([O-])OC[C@H]3O[C@@H](N4C=NC5=C4N=CN=C5N)[C@H](O)[C@@H]3O)[C@@H](O)[C@H]2O)C=CC1
- H(+) (MNXM1; mnx:PROTON), H, charge 1, SMILES [H+]
- 3-acetyl-3-devinylchlorophyllide a (MNXM730452; chebi:90794), C35H32MgN4O6, charge -2, SMILES CCC1=C(C)C2=[N+]3C1=CC1=C(C)C4=C5C(=C6[C@@H](CCC(=O)[O-])[C@H](C)C7=[N+]6[Mg-2]3(N3C(=C7)C(C)=C(C(C)=O)C3=C2)N15)[C-](C(=O)OC)C4=O
- 3-devinyl-3-(1-hydroxyethyl)chlorophyllide a (MNXM1108428; chebi:90792), C35H34MgN4O6, charge -2, SMILES CCC1=C(C)C2=[N+]3C1=CC1=C(C)C4=C5C(=C6[C@@H](CCC(=O)[O-])[C@H](C)C7=[N+]6[Mg-2]3(N3C(=C7)C(C)=C(C(C)O)C3=C2)N15)[C-](C(=O)OC)C4=O
- NAD(+) (MNXM8; chebi:57540), C21H26N7O14P2, charge -1, SMILES NC(=O)C1=CC=C[N+]([C@@H]2O[C@H](COP(=O)([O-])OP(=O)([O-])OC[C@H]3O[C@@H](N4C=NC5=C4N=CN=C5N)[C@H](O)[C@@H]3O)[C@@H](O)[C@H]2O)=C1

The same reaction in each source database:
- Rhea: 3-devinyl-3-(1-hydroxyethyl)chlorophyllide a + NAD(+) = 3-acetyl-3-devinylchlorophyllide a + NADH + H(+)

Names: bacteriochlorophyllide-a dehydrogenase
EC numbers: 1.1.1.396 (bacteriochlorophyllide-a dehydrogenase)
Source identifiers: Rhea 48764
MetaNetX MNXR169277
